Reaction: H2O + Pro-Phe <-> Phenylalanine + Proline (SABIO-RK)

Lactococcus lactis subsp. cremoris: Dipeptidases (EC 3.4.13), pepV (Q84BV1). Source: Characterization and kinetic analysis of enzyme-substrate recognition by three recombinant lactococcal PepVs (PMID 16962986).
  H2O + Pro-Phe => Proline + Phenylalanine; rate law Michaelis-Menten; recombinant; pH 7.5, 37 °C; Km(Pro-Phe) 0.00047 ± 2e-05 M, kcat 56.1 ± 1 s^-1, kcat/Km(Pro-Phe) 1.18e+05 M^-1 s^-1
Lactococcus lactis subsp. hordniae: Dipeptidases (EC 3.4.13), pepV (Q84BU9). Source: Characterization and kinetic analysis of enzyme-substrate recognition by three recombinant lactococcal PepVs (PMID 16962986).
  H2O + Pro-Phe => Phenylalanine + Proline; rate law Michaelis-Menten; recombinant; pH 7.5, 37 °C; kcat 57.6 ± 1.8 s^-1, Km(Pro-Phe) 0.00042 ± 4e-05 M, kcat/Km(Pro-Phe) 1.37e+05 M^-1 s^-1
Lactococcus lactis subsp. lactis bv. Diacetylactis: Dipeptidases (EC 3.4.13), pepV (Q83U23). Source: Characterization and kinetic analysis of enzyme-substrate recognition by three recombinant lactococcal PepVs (PMID 16962986).
  H2O + Pro-Phe => Proline + Phenylalanine; rate law Michaelis-Menten; recombinant; pH 7.5, 37 °C; kcat 49.4 ± 2.2 s^-1, Km(Pro-Phe) 0.00043 ± 6e-05 M, kcat/Km(Pro-Phe) 1.15e+05 M^-1 s^-1